Curated chemical-gene interactions, Comparative Toxicogenomics Database
Organism: Rattus norvegicus

The compound results in increased activity of protein:
- Mapk1, Mapk3 (PMID 20510257)

The compound results in decreased activity of protein:
- Gja1 (PMID 20510257)

Interactions in context:
- 2-(2-amino-3-methoxyphenyl)-4H-1-benzopyran-4-one affects the reaction [the compound results in decreased activity of GJA1 protein] (PMID 20510257)

Compound: bromoxynil octanoate (MeSH C028382)
